MNXR137867: [enzyme]-S-sulfanylcysteine:tRNA-uridine sulfurtransferase (ATP-hydrolysing)

Reaction: tRNA containing s2U (MNXM1104810) + diphosphate (MNXM11) + C15811 (MNXM164616) + AMP (MNXM728294) = C15812 (MNXM163766) + ATP (MNXM3) + tRNA uridine (MNXM96319)
Not balanced or not checked.
Compounds:
- tRNA containing s2U (MNXM1104810; seedM:cpd17467)
- diphosphate (MNXM11; chebi:33019), HO7P2, charge -3, SMILES [H]OP(=O)([O-])OP(=O)([O-])[O-]
- C15811 (MNXM164616; seedM:cpd14547), C4H5N2O2S*2, charge -1, SMILES [*]NC(=O)[C@H](C[S-])NC([*])=O
- AMP (MNXM728294; chebi:456215), C10H12N5O7P, charge -2, SMILES NC1=NC=NC2=C1N=CN2[C@@H]1O[C@H](COP(=O)([O-])[O-])[C@@H](O)[C@H]1O
- C15812 (MNXM163766; seedM:cpd14548)
- ATP (MNXM3; chebi:30616), C10H12N5O13P3, charge -4, SMILES NC1=NC=NC2=C1N=CN2[C@@H]1O[C@H](COP(=O)([O-])OP(=O)([O-])OP(=O)([O-])[O-])[C@@H](O)[C@H]1O
- tRNA uridine (MNXM96319; keggC:C00868), C19H29N2O21P3*2, charge 0, SMILES [*][C@@H]1O[C@H](COP(=O)(O)O[C@H]2[C@@H](O)[C@H](N3C=CC(=O)NC3=O)O[C@@H]2COP(=O)(O)O[C@H]2[C@@H](O)[C@H]([*])O[C@@H]2COP(=O)(O)O)[C@@H](O)[C@H]1O
EC numbers: 2.8.1.4 (tRNA uracil 4-sulfurtransferase)

The same reaction in each source database:
- ModelSEED rxn14132 ([enzyme]-S-sulfanylcysteine:tRNA-uridine sulfurtransferase (ATP-hydrolysing); R08700; [enzyme]-S-sulfanylcysteine:tRNA-uridine sulfurtransferase(ATP-hydrolysing)): ATP + tRNA uridine + C15812 = PPi + AMP + C15811 + tRNA containing s2U
